MNXR148211: GDP-L-fucose:1,4-beta-D-galactosyl-N-acetyl-D-glucosaminyl-R 3-L-fucosyltransferase

Reaction: GDP (MNXM1103285) + 1,4-beta-D-Galactosyl-(alpha-1,3-L-fucosyl)-N-acetyl-D-glucosaminyl- R (MNXM733755) = GDP-L-fucose (MNXM1106004) + 1,4-beta-Galactosyl-N-acetyl-D-glucosaminyl-R (MNXM730689)
Not balanced or not checked.
Compounds:
- GDP (MNXM1103285; chebi:58189), C10H12N5O11P2, charge -3, SMILES NC1=NC2=C(N=CN2[C@@H]2O[C@H](COP(=O)([O-])OP(=O)([O-])[O-])[C@@H](O)[C@H]2O)C(=O)N1
- 1,4-beta-D-Galactosyl-(alpha-1,3-L-fucosyl)-N-acetyl-D-glucosaminyl- R (MNXM733755; seedM:cpd00959), C20H34NO15*, charge 0, SMILES [*]O[C@@H]1O[C@H](CO)[C@@H](O[C@@H]2O[C@H](CO)[C@H](O)[C@H](O)[C@H]2O)[C@H](O[C@@H]2O[C@@H](C)[C@@H](O)[C@@H](O)[C@@H]2O)[C@H]1NC(C)=O
- GDP-L-fucose (MNXM1106004; seedM:cpd00272), C16H23N5O15P2, charge -2, SMILES C[C@@H]1O[C@@H](OP(=O)([O-])OP(=O)([O-])OC[C@H]2O[C@@H](N3C=NC4=C3N=C(N)NC4=O)[C@H](O)[C@@H]2O)[C@@H](O)[C@H](O)[C@@H]1O
- 1,4-beta-Galactosyl-N-acetyl-D-glucosaminyl-R (MNXM730689; seedM:cpd12584), C14H24NO11*, charge 0, SMILES [*]O[C@@H]1O[C@H](CO)[C@@H](O[C@@H]2O[C@H](CO)[C@H](O)[C@H](O)[C@H]2O)[C@H](O)[C@H]1NC(C)=O
EC numbers: 2.4.1.152 (4-galactosyl-N-acetylglucosaminide 3-alpha-L-fucosyltransferase)

The same reaction in each source database:
- ModelSEED rxn06400 (GDP-L-fucose:1,4-beta-D-galactosyl-N-acetyl-D-glucosaminyl-R 3-L-fucosyltransferase; 3-L-fucosyltransferase; GDP-L-fucose:1,4-beta-D-galactosyl-N-acetyl-D-glucosaminyl-R; R03519): GDP-L-fucose + 1,4-beta-Galactosyl-N-acetyl-D-glucosaminyl-R = GDP + 1,4-beta-D-Galactosyl-(alpha-1,3-L-fucosyl)-N-acetyl-D-glucosaminyl- R
